# Sec-independent protein translocase protein TatA (tatA, b3836, UniProt P69428)

Organism: Escherichia coli K-12 MG1655
General function: protein transport by the Tat complex
Specific function: Part of the twin-arginine translocation (Tat) system that transports large folded proteins containing a characteristic twin-arginine motif in their signal peptide across membranes. TatA could form the protein-conducting channel of the Tat system.

## Gene Ontology
Function: integral component of membrane; integral component of plasma membrane; protein secretion; protein transport by the Tat complex; protein transporter activity; proton motive force dependent protein transmembrane transporter activity; TAT protein transport complex